MNXR201889: reaction in the MetaNetX namespace

Reaction: diphosphate + H(+) + carcinine + AMP = beta-alanine + ATP + histamine
Mass and charge balanced.
Compounds:
- diphosphate (MNXM11; chebi:33019), HO7P2, charge -3, SMILES [H]OP(=O)([O-])OP(=O)([O-])[O-]
- H(+) (MNXM1; mnx:PROTON), H, charge 1, SMILES [H+]
- carcinine (MNXM723664; chebi:192797), C8H15N4O, charge 1, SMILES [NH3+]CCC(=O)NCCC1=CNC=N1
- AMP (MNXM728294; chebi:456215), C10H12N5O7P, charge -2, SMILES NC1=NC=NC2=C1N=CN2[C@@H]1O[C@H](COP(=O)([O-])[O-])[C@@H](O)[C@H]1O
- beta-alanine (MNXM144; chebi:57966), C3H7NO2, charge 0, SMILES [NH3+]CCC(=O)[O-]
- ATP (MNXM3; chebi:30616), C10H12N5O13P3, charge -4, SMILES NC1=NC=NC2=C1N=CN2[C@@H]1O[C@H](COP(=O)([O-])OP(=O)([O-])OP(=O)([O-])[O-])[C@@H](O)[C@H]1O
- histamine (MNXM635; chebi:58432), C5H10N3, charge 1, SMILES [NH3+]CCC1=CNC=N1

The same reaction in each source database:
- Rhea 73351: histamine + beta-alanine + ATP = carcinine + AMP + diphosphate + H(+)
